Organism: Macaca mulatta (Rhesus macaque)

Member: Cytochrome P450 1A1, gene CYP1A1, UniProt Q6GUR1, EC 1.14.14.1, 4.2.1.152
  an alcohol + oxidized [NADPH--hemoprotein reductase] + H2O + H(+) => an organic molecule + reduced [NADPH--hemoprotein reductase] + O2 [RHEA:17149]
  estrone + reduced [NADPH--hemoprotein reductase] + O2 => 2-hydroxyestrone + oxidized [NADPH--hemoprotein reductase] + H2O + H(+) [RHEA:47208]
  estrone + reduced [NADPH--hemoprotein reductase] + O2 => 4-hydroxyestrone + oxidized [NADPH--hemoprotein reductase] + H2O + H(+) [RHEA:47292]
  estrone + reduced [NADPH--hemoprotein reductase] + O2 => 6alpha-hydroxyestrone + oxidized [NADPH--hemoprotein reductase] + H2O + H(+) [RHEA:47308]
  estrone + reduced [NADPH--hemoprotein reductase] + O2 => 15alpha-hydroxyestrone + oxidized [NADPH--hemoprotein reductase] + H2O + H(+) [RHEA:47312]
  estrone + reduced [NADPH--hemoprotein reductase] + O2 => 16alpha-hydroxyestrone + oxidized [NADPH--hemoprotein reductase] + H2O + H(+) [RHEA:47204]
  17beta-estradiol + reduced [NADPH--hemoprotein reductase] + O2 => 2-hydroxy-17beta-estradiol + oxidized [NADPH--hemoprotein reductase] + H2O + H(+) [RHEA:47212]
  17beta-estradiol + reduced [NADPH--hemoprotein reductase] + O2 => 4-hydroxy-17beta-estradiol + oxidized [NADPH--hemoprotein reductase] + H2O + H(+) [RHEA:47280]
  17beta-estradiol + reduced [NADPH--hemoprotein reductase] + O2 => 6alpha-hydroxy-17beta-estradiol + oxidized [NADPH--hemoprotein reductase] + H2O + H(+) [RHEA:47284]
  17beta-estradiol + reduced [NADPH--hemoprotein reductase] + O2 => 7alpha-hydroxy-17beta-estradiol + oxidized [NADPH--hemoprotein reductase] + H2O + H(+) [RHEA:47288]
  17beta-estradiol + reduced [NADPH--hemoprotein reductase] + O2 => 15alpha-hydroxy-17beta-estradiol + oxidized [NADPH--hemoprotein reductase] + H2O + H(+) [RHEA:47276]
  (5Z,8Z,11Z)-eicosatrienoate + reduced [NADPH--hemoprotein reductase] + O2 => 19-hydroxy-(5Z,8Z,11Z)-eicosatrienoate + oxidized [NADPH--hemoprotein reductase] + H2O + H(+) [RHEA:50076]
  (5Z,8Z,11Z,14Z)-eicosatetraenoate + reduced [NADPH--hemoprotein reductase] + O2 => 16-hydroxy-(5Z,8Z,11Z,14Z)-eicosatetraenoate + oxidized [NADPH--hemoprotein reductase] + H2O + H(+) [RHEA:49972]
  (5Z,8Z,11Z,14Z)-eicosatetraenoate + reduced [NADPH--hemoprotein reductase] + O2 => 17-hydroxy-(5Z,8Z,11Z,14Z)-eicosatetraenoate + oxidized [NADPH--hemoprotein reductase] + H2O + H(+) [RHEA:49968]
  (5Z,8Z,11Z,14Z)-eicosatetraenoate + reduced [NADPH--hemoprotein reductase] + O2 => 18-hydroxy-(5Z,8Z,11Z,14Z)-eicosatetraenoate + oxidized [NADPH--hemoprotein reductase] + H2O + H(+) [RHEA:39811]
  (5Z,8Z,11Z,14Z)-eicosatetraenoate + reduced [NADPH--hemoprotein reductase] + O2 => 19-hydroxy-(5Z,8Z,11Z,14Z)-eicosatetraenoate + oxidized [NADPH--hemoprotein reductase] + H2O + H(+) [RHEA:39759]
  (5Z,8Z,11Z,14Z,17Z)-eicosapentaenoate + reduced [NADPH--hemoprotein reductase] + O2 => 19-hydroxy-(5Z,8Z,11Z,14Z,17Z)-eicosapentaenoate + oxidized [NADPH--hemoprotein reductase] + H2O + H(+) [RHEA:39787]
  (5Z,8Z,11Z,14Z)-eicosatetraenoate + reduced [NADPH--hemoprotein reductase] + O2 => (8R,9S)-epoxy-(5Z,11Z,14Z)-eicosatrienoate + oxidized [NADPH--hemoprotein reductase] + H2O + H(+) [RHEA:49884]
  (5Z,8Z,11Z,14Z)-eicosatetraenoate + reduced [NADPH--hemoprotein reductase] + O2 => (11R,12S)-epoxy-(5Z,8Z,14Z)-eicosatrienoate + oxidized [NADPH--hemoprotein reductase] + H2O + H(+) [RHEA:49880]
  (5Z,8Z,11Z,14Z)-eicosatetraenoate + reduced [NADPH--hemoprotein reductase] + O2 => (14S,15R)-epoxy-(5Z,8Z,11Z)-eicosatrienoate + oxidized [NADPH--hemoprotein reductase] + H2O + H(+) [RHEA:49856]
  (5Z,8Z,11Z,14Z)-eicosatetraenoate + reduced [NADPH--hemoprotein reductase] + O2 => (14R,15S)-epoxy-(5Z,8Z,11Z)-eicosatrienoate + oxidized [NADPH--hemoprotein reductase] + H2O + H(+) [RHEA:49860]
  (5Z,8Z,11Z,14Z,17Z)-eicosapentaenoate + reduced [NADPH--hemoprotein reductase] + O2 => (17R,18S)-epoxy-(5Z,8Z,11Z,14Z)-eicosatetraenoate + oxidized [NADPH--hemoprotein reductase] + H2O + H(+) [RHEA:39779]
  (4Z,7Z,10Z,13Z,16Z,19Z)-docosahexaenoate + reduced [NADPH--hemoprotein reductase] + O2 => (19S,20R)-epoxy-(4Z,7Z,10Z,13Z,16Z)-docosapentaenoate + oxidized [NADPH--hemoprotein reductase] + H2O + H(+) [RHEA:52124]
  (4Z,7Z,10Z,13Z,16Z,19Z)-docosahexaenoate + reduced [NADPH--hemoprotein reductase] + O2 => (19R,20S)-epoxy-(4Z,7Z,10Z,13Z,16Z)-docosapentaenoate + oxidized [NADPH--hemoprotein reductase] + H2O + H(+) [RHEA:52120]
  all-trans-retinol + reduced [NADPH--hemoprotein reductase] + O2 => all-trans-retinal + oxidized [NADPH--hemoprotein reductase] + 2 H2O + H(+) [RHEA:42092]
  all-trans-retinal + reduced [NADPH--hemoprotein reductase] + O2 => all-trans-retinoate + oxidized [NADPH--hemoprotein reductase] + H2O + 2 H(+) [RHEA:42088]
  (13S)-hydroperoxy-(9Z,11E)-octadecadienoate => 13-oxo-(9Z,11E)-octadecadienoate + H2O [RHEA:48716]
  (12S)-hydroperoxy-(5Z,8Z,10E,14Z)-eicosatetraenoate => 12-oxo-(5Z,8Z,10E,14Z)-eicosatetraenoate + H2O [RHEA:37947]
  (15S)-hydroperoxy-(5Z,8Z,11Z,13E)-eicosatetraenoate => 15-oxo-(5Z,8Z,11Z,13E)-eicosatetraenoate + H2O [RHEA:48636]
  (5S)-hydroperoxy-(6E,8Z,11Z,14Z)-eicosatetraenoate => 5-oxo-(6E,8Z,11Z,14Z)-eicosatetraenoate + H2O [RHEA:48632]
  Cofactors: heme
  Location: Endoplasmic reticulum membrane; Peripheral membrane protein. Mitochondrion inner membrane; Peripheral membrane protein. Microsome membrane; Peripheral membrane protein. Cytoplasm
  Function: A cytochrome P450 monooxygenase involved in the metabolism of various endogenous substrates, including fatty acids, steroid hormones and vitamins. Mechanistically, uses molecular oxygen inserting one oxygen atom into a substrate, and reducing the second into a water molecule, with two electrons provided by NADPH via cytochrome P450 reductase (CPR; NADPH-ferrihemoprotein reductase). Catalyzes the hydroxylation of carbon-hydrogen bonds. Exhibits high catalytic activity for the formation of hydroxyestrogens from estrone (E1) and 17beta-estradiol (E2), namely 2-hydroxy E1 and E2, as well as D-ring hydroxylated E1 and E2 at the C15alpha and C16alpha positions. Displays different regioselectivities for polyunsaturated fatty acids (PUFA) hydroxylation. Catalyzes the epoxidation of double bonds of certain PUFA. Converts arachidonic acid toward epoxyeicosatrienoic acid (EET) regioisomers, 8,9-, 11,12-, and 14,15-EET, that function as lipid mediators in the vascular system. Displays an absolute stereoselectivity in the epoxidation of eicosapentaenoic acid (EPA) producing the 17(R),18(S) enantiomer. May play an important role in all-trans retinoic acid biosynthesis in extrahepatic tissues. Catalyzes two successive oxidative transformation of all-trans retinol to all-trans retinal and then to the active form all-trans retinoic acid. May also participate in eicosanoids metabolism by converting hydroperoxide species into oxo metabolites (lipoxygenase-like reaction, NADPH-independent).
  Evidence for the pathway: by similarity

Pathway: retinol metabolism (cofactor metabolism) in Macaca mulatta (Rhesus macaque).
